RHEA:11192: 2-haloacid dehalogenase (configuration-inverting)

Enzyme classification: EC 3.8.1.10, 2-haloacid dehalogenase (configuration-inverting); EC 3.8.1.2, (S)-2-haloacid dehalogenase
Equation: an (S)-2-haloacid + H2O = a (2R)-2-hydroxycarboxylate + a halide anion + H(+)
Left side:
- an (S)-2-haloacid [(S)-2-halocarboxylic acid anion]: CHEBI:137405; formula C2HO2RX, charge -1; SMILES *C(*)C(=O)[O-]
- H2O [water]: CHEBI:15377; formula H2O, charge 0; SMILES O
Right side:
- a (2R)-2-hydroxycarboxylate [(2R)-2-hydroxy monocarboxylic acid anion]: CHEBI:58314; formula C2H2O3R, charge -1; SMILES [1*][C@@H](O)C(=O)[O-]
- a halide anion [halide anion]: CHEBI:16042; formula X, charge -1; SMILES [*-]
- H(+) [hydron]: CHEBI:15378; formula H, charge 1; SMILES [H+]
Reaction SMILES (left to right): *C(*)C(=O)[O-].[H]O[H]>>[1*][C@@H](O)C(=O)[O-].[*-].[H+]
Status: approved, chemically balanced.
Gene Ontology function: GO:0018784 (S)-2-haloacid dehalogenase activity
Cross-references: MetaCyc 2-HALOACID-DEHALOGENASE-RXN; KEGG R03830
Comment: cited by: Kurihara, T., Esaki, N. and Soda, K. Bacterial 2-haloacid dehalogenases: structures and reaction mechanisms. J. Mol. Catal., B Enzym., 10, 57-65, 2000
General form of 1 reaction(s):
- (S)-2-chloropropanoate + H2O = (R)-lactate + chloride + H(+) (RHEA:67956)

Enzymes curated in Swiss-Prot (11 proteins, 9 organisms):
- Agrobacterium tumefaciens (strain RS5): (S)-2-haloacid dehalogenase (P60527; experimental; PMID:9425247)
- Burkholderia cepacia (Pseudomonas cepacia): hdl IVa, (S)-2-haloacid dehalogenase 4A (Q51645; experimental; PMID:1376111)
- Pseudomonas putida (Arthrobacter siderocapsulatus): hadL, (S)-2-haloacid dehalogenase (Q52087; experimental; PMID:1588303); dehH109, (S)-2-haloacid dehalogenase H-109 (Q59728; by similarity)
- Pseudomonas sp. (strain YL): (S)-2-haloacid dehalogenase (Q53464; experimental; PMID:7490277, PMID:9614112)
- Xanthobacter autotrophicus: dhlB, (S)-2-haloacid dehalogenase (Q60099; experimental; PMID:1744048)
- Alcaligenes xylosoxydans xylosoxydans (Achromobacter xylosoxidans): dhlC, 2-haloacid dehalogenase, configuration-inverting (Q59168)
- Pseudomonas fluorescens: dhl VII, (S)-2-haloacid dehalogenase (Q59666; by similarity)
- Pseudomonas sp. (strain 113): 2-haloacid dehalogenase, configuration-inverting (O06652)
- Pseudomonas sp. (strain CBS-3): (S)-2-haloacid dehalogenase 1 (P24069; by similarity); (S)-2-haloacid dehalogenase 2 (P24070; by similarity)

Literature: PMID:1772590, PMID:27347470, PMID:7068529, PMID:7142958, PMID:8654424, PMID:6873881, PMID:7103659, PMID:8074519, PMID:8607850
